Organism: Homo sapiens
Source: HPMR, functional category of intercellular communication
Parent category: receptor

Members (2):
- ROR1, ROR2

Category: ror